γ-glutamyl cycle

Organisms with evidence: Arabidopsis thaliana, Arabidopsis thaliana
Source: PlantCyc 17.0

Identifier: PWY-4041
Pathway class: Reductant Biosynthesis
Sub-pathways: glutathione biosynthesis
Expected taxonomic range: Fungi; Metazoa
References: PMID 5274454, 2575355, 17316175, 9601076, 7445678, 16660609, 11302195, 1112810, 7937837, 8612643, 8914526, 15302873

Summary:
General background: The γ-glutamyl cycle has long been regarded as a glutathione-dependent amino acid transport system across membranes into cells such as L-cysteine, L-methionine, and L-glutamine [PMID 5274454]. Others have considered the cycle as a producer of extracellular signals, i.e. gamma-glutamyl amino acids, that are converted, for example to 5-oxoproline, which activates uptake and/or metabolism of amino acids [PMID 2575355]. In either case it has been demonstrated that the γ-glutamyl cycle links the intracellular glutathione biosynthesis and the consumption of glutathione, which represents the major thiol and reductant in eukaryotic organisms. About the pathway: The first step in the cycle comprises the formation of γ-glutamyl amino acids by cleaving the γ-peptide bond between glutamate and cysteine. The enzyme(s), i.e. γ-glutamyltransferase (GGT - syn. γ-glutamyl transpeptidase, EC 2.3.2.2) has been identified and partially characterized in Arabidopsis thaliana. It has been shown that the two identified genes encoding GGT are differentially expressed indicating variant functions in special tissues [PMID 17316175]. The following steps catalyzed by γ-glutamylcyclotransferase and 5-oxoprolinase producing 5-oxoproline and L-glutamate, respectively. Those enzymes have not yet been characterized in Arabidopsis, but have been shown to be present in plants [PMID 9601076] [PMID 7445678] [PMID 16660609] [PMID 11302195]. The final steps to close the cycle are carried out by glutamate-cysteine ligase and glutathione-synthase. The formation of the amide linkage between cycsteine and glutamate is catalyzed by the glutamate-cysteine ligase; the reaction has been regarded as rate-limiting step in the formation of glutathione and was characterized in Arabidopsis thaliana [PMID 1112810] [PMID 7937837]. Glutathione synthetase is a physiological dimer and catalyzes the ATP-dependent conversion of L-γ-glutamylcysteine to glutathione. The enzyme has been found and characterized in Arabidopsis confirming its molecular function by recombinant expressed protein and functional complementation of glutathione synthase deficient heterologous organisms [PMID 8612643] [PMID 8914526] [PMID 15302873].

Steps:
1. L-cysteinylglycine + H2O => L-cysteine + glycine (EC 3.4.13.18; RXN-6622)
   no enzyme is linked to this step in the database
   follows step 5
2. 5-oxo-L-proline + 2 H2O + ATP => H+ + L-glutamate + phosphate + ADP (EC 3.5.2.9; 5-OXOPROLINASE-ATP-HYDROLYSING-RXN)
   enzyme: 5-oxoprolinase [Arabidopsis thaliana], encoded by AT5G37830; located in cytoplasm; evidence: PMID 18768907. Note: In Arabidopsis thaliana, only one gene, OXP1, appears to encode an active 5-oxoprolinase (5OPase) enzyme. Plants with mutations in this gene have reduced 5-oxoprolinase activity and accumulate the 5-oxoproline (5OP) substrate. They also have reduced levels of glutamate. Quantitative assays suggest that the OXP1 enzyme is responsible for up to 30% of the steady-state glutamate level in normal plants. However, despite their altered metabolite profiles, the oxp1 mutants do not have obvious morphological defects. OXP1 transcripts can be detected in all organs examined, including rosette leaves, cauline leaves, stems, flowers, siliques, and roots. The highest levels are found in flowers and the lowest levels are found in stems. The OXP1 enzyme is predicted to be located in the cytoplasm based on the PSORT and TargetP programs. In addition, a 5OPase from tobacco is found in the cytoplasm as are animal homologs.
   follows step 6
[glutathione biosynthesis]
3. L-glutamate + L-cysteine + ATP => γ-L-glutamyl-L-cysteine + ADP + phosphate + H+ (EC 6.3.2.2; GLUTCYSLIG-RXN)
   enzyme: glutamate-cysteine ligase [Arabidopsis thaliana], encoded by AT4G23100; located in chloroplast, chloroplast stroma; evidence: PMID 15180996, 7937837, 1112810. Note: The enzyme catalyzing the first step in the glutathione biosynthesis, i.e. glutamate-cysteine ligase has been isolated from Arabidopsis thaliana [PMID 7937837]. This step has been discussed as the rate-limiting step of the glutathione biosynthesis. The protein was recombinant expressed in E. coli and its molecular function of catalyzing the ATP-dependent formation of the dipeptide γ-glutamylcysteine from cysteine and glutamate demonstrated. The kinetic mechanism of the reaction has been described to fit a ter-reactant kinetic mechanism displaying a preferred order of substrate addition. The regulation of the enzyme appears to differ from other related eukaryotic enzymes as it undergoes a conformational change that causes modified activities in response to redox conditions and is not associated with a regulatory subunit being reported from mammalian enzymes.
   enzyme: gamma-glutamylcysteine synthetase [Lotus japonicus], encoded by ECS
4. glycine + γ-L-glutamyl-L-cysteine + ATP => glutathione + ADP + phosphate + H+ (EC 6.3.2.3; GLUTATHIONE-SYN-RXN)
   enzyme: glutathione synthetase [Arabidopsis thaliana], encoded by AT5G27380; located in cytosol, chloroplast; evidence: PMID 8612643, 8914526, 15302873, 15610346, 18088327. Note: The enzyme catalyzing the second and final step in the glutathione biosynthesis, i.e. glutathione synthetase has been isolated and characterized from Arabidopsis thaliana. Glutathione synthetase is a physiological dimer and catalyzes the ATP-dependent conversion of L-γ-glutamylcysteine to glutathione. The reaction mechanism was found to follow a random ter-reactant kinetic with a preferred ordered pathway. The molecular function was confirmed by expressing and characterizing the recombinant protein in E. coli and by functional complementation of glutathione synthase deficient Saccharomyces cerevisiae and fission yeast (Schizosaccharomyces pombe). Although this enzyme can be detected in the chloroplast, it seems to be primarily located in the cytoplasm. And there is evidence that normal plant development can occur when GSH synthesis is limited to the cytosol.
5. glutathione + a proteinogenic amino acid => an α-(γ-L-glutamyl)-L-amino acid + L-cysteinylglycine (EC 2.3.2.2; RXN-6601)
   enzyme: γ-glutamyltransferase [Arabidopsis thaliana], encoded by AT4G39650; evidence: PMID 17316175. Note: The cDNA (GGT1) encoding γ-glutamyltransferase (syn. γ-glutamyl transpeptidase, EC 2.3.2.2) was identified in Arabidopsis thaliana and its physiological role and impact investigated by means of knock-out mutants. The protein is considered a key enzyme involved in the degradation of glutathione cleaving the γ-peptide bond between glutamate and cysteine. It has been proposed that GGT2 may be involved in the γ-glutamyl cycle and the formation of γ-glutamyl amino acids. In contrast to GGT1 GGT2 is only expressed in special tissues and is limited to the apoplastic portion of developing siliques.
   enzyme: γ-glutamyltransferase [Arabidopsis thaliana], encoded by AT4G29210; located in vacuole; evidence: PMID 17316176, 18768907. Note: The cDNA (GGT4) encoding γ-glutamyltransferase (syn. γ-glutamyl transpeptidase, EC 2.3.2.2) was identified and its physiological role and impact investigated in Arabidopsis thaliana. The protein is considered a key enzyme involved in the degradation of glutathione cleaving the γ-peptide bond between glutamate and cysteine. Although seemingly expressed throughout the plant it has its highest activity in roots. It has been proposed that GGT4 may contribute to xenobiotics metabolism by processing the sequestration and further metabolism of glutathione conjugates. GGT4 is specifically expressed in vacuoles which distinguished it from the apoplastic GGT1 and GGT2. Please note: This gene / enzyme was originally referred to as GGT3 in [PMID 17316176], however, the authors later called it GGT4, in keeping with the nomeclature used in [PMID 17545509, 17561001].
   enzyme: γ-glutamyltransferase [Arabidopsis thaliana], encoded by AT4G39640; evidence: PMID 17316175. Note: The cDNA (GGT1) encoding γ-glutamyltransferase (syn. γ-glutamyl transpeptidase, EC 2.3.2.2) was identified in Arabidopsis thaliana and its physiological role and impact investigated by means of knock-out mutants. The protein is considered a key enzyme involved in the degradation of glutathione cleaving the gamma-peptide bond between glutamate and cysteine. It also mitigates oxidative stress by metabolizing oxidized glutathione (GSSG) in the apoplast. GGT1 is expressed in the whole plant but strongest in leaves. It has been found in the extracellular space bound to cell wall and plasma membrane, predominantly located in vascular tissues such as the phloem.
6. an α-(γ-L-glutamyl)-L-amino acid => an L-amino acid + 5-oxo-L-proline (EC 4.3.2.9; GAMMA-GLUTAMYLCYCLOTRANSFERASE-RXN)
   no enzyme is linked to this step in the database

Genes (7): AT5G37830, AT4G23100, ECS, AT5G27380, AT4G39650, AT4G29210, AT4G39640
